CSPG5 (Homo sapiens): relations recorded in Comparative Toxicogenomics Database
Gene-to-gene relations here were derived automatically, often by joining two papers through a shared chemical. They need not mean that one gene acts on the other.

CSPG5 has its expression controlled by NOG [PMID 27188386].
CSPG5 is affected by 4-phenylbutyric acid [PMID 14583596]; Arsenic Trioxide [PMID 26705709]; CGP 52608 [PMID 28238834]; Enterolactone [PMID 19167446]; Mercury [PMID 16823088]; N(alpha)-methyl-L-tryptophan [PMID 31054353]; Resveratrol [PMID 23557933]; all-trans-retinoic acid [PMID 21934132, 33167477]; amphotericin B [PMID 28534445]; benzo[a]pyrene [PMID 27901495]; bisphenol A [PMID 20170705, 25181051]; coumestrol [PMID 19167446]; dorsomorphin [PMID 27188386]; iron dichloride [PMID 35984750]; lead(0) [PMID 28903495]; mercury dibromide [PMID 26272509, 27188386]; methylmercury chloride [PMID 28001369]; panobinostat [PMID 26272509, 27188386]; paracetamol [PMID 29067470, 33387578]; phenylmercury acetate [PMID 26272509, 27188386]; progesterone [PMID 18037150]; sodium arsenite [PMID 29301061]; sunitinib [PMID 31533062]; temozolomide [PMID 31758290]; thapsigargin [PMID 22378314].
CSPG5 is affected by valproic acid [PMID 25979313, 28001369].
CSPG5 is in a complex with RORA.